EEF1AKMT1: pathway-derived functional interactions
Reactome functional interaction network. Organism: Homo sapiens.

- EEF1AKMT1 acts on [catalysis] EEF1A1.